Reaction: Arg-Pro-Pro-Gly-Npa + Lys-Pro-Phe-Arg = Arg-Pro-Pro-Gly-Npa-Lys-Pro-Phe-Arg + H2O
Not balanced or not checked.

The same reaction in each source database:
- SABIO-RK: H2O + Arg-Pro-Pro-Gly-Npa-Lys-Pro-Phe-Arg = Arg-Pro-Pro-Gly-Npa + Lys-Pro-Phe-Arg

Names: meprin A
EC numbers: 3.4.24.18 (meprin A)
Source identifiers: SABIO-RK 14496
MetaNetX MNXR172354
